MNXR149616: dihydrospingosine C-4 hydroxylase

Reaction: (4R)-hydroxysphinganine + 2 an oxidized b-type cytochrome + H2O = 2 a reduced b-type cytochrome + sphinganine + O2
Not balanced or not checked.
EC numbers: 1.14.18.5 (sphingolipid C4-monooxygenase)

The same reaction in each source database:
- MetaCyc RXN3O-1380 (dihydrospingosine C-4 hydroxylase; sphinganine C4-monooxygenase): sphinganine + dioxygen + 2 a ferrocytochrome b5 + 2 H+ => phytosphingosine + H2O + 2 a ferricytochrome b5
